# atypical chemokine receptor 1
KEGG ortholog K06574
Symbol: ACKR1, DARC, CD234

Pathways
- Malaria (map05144)

Diseases
- Malaria (H00361)

Functional classification
- KEGG Orthology (KO) > Brite Hierarchies > Protein families: signaling and cellular processes > G protein-coupled receptors
- KEGG Orthology (KO) > Brite Hierarchies > Protein families: signaling and cellular processes > Cytokine receptors
- KEGG Orthology (KO) > Brite Hierarchies > Protein families: signaling and cellular processes > CD molecules
- G protein-coupled receptors > Rhodopsin family > Chemokine > CC Chemokine
- Cytokine receptors > Chemokine receptors > CC Chemokine
- CD molecules > Proteins

Genes in model organisms
- Homo sapiens (human): ACKR1
- Mus musculus (house mouse): Ackr1
- Rattus norvegicus (rat): Ackr1

References
- Xu L et al. Duffy antigen/receptor for chemokines (DARC) attenuates angiogenesis by causing senescence in endothelial cells. Angiogenesis 10:307-18 (2007) doi:10.1007/s10456-007-9084-y
- Chaudhuri A et al. Cloning of glycoprotein D cDNA, which encodes the major subunit of the Duffy blood group system and the receptor for the Plasmodium vivax malaria parasite. Proc Natl Acad Sci U S A 90:10793-7 (1993) PMID:8248172
